copa (ZFIN:ZDB-GENE-020905-2)
Organism: Danio rerio
Type: Gene Ontology causal activity model

Annotated activities:
- copa acts causally upstream of or within notochord development [mutant phenotype: PMID 9007233]
- copa acts causally upstream of or within somite development [mutant phenotype: PMID 9007234]